CblR regulon
Haloferax volcanii DS2, RegPrecise 3

Biological process: Cobalamin biosynthesis
Regulog: CblR - Halobacteriales
Regulator type: Transcription factor
Size: 13 genes in 3 operons
Method: comparative genomics reconstruction; positions are relative to the first gene's start codon

Regulated operons:
- cbiT-cbiL-cbiF-cbiG-cbiH-cbiH-VNG1558H-VNG1559H-cbiK-VNG1562H. Sites: AAACCAAGCACAGTTGTAAA at -150 (score 5); AGAACAAGCGAGATTGTGTT at -123 (score 5.1); ACAACAAGCACAATTGTTTT at -47 (score 5.4). Genes: cbiT (HVO_B0062): Cobalt-precorrin-6y C15-methyltransferase [decarboxylating] (EC 2.1.1.-); cbiL (HVO_B0061): Cobalt-precorrin-2 C20-methyltransferase (EC 2.1.1.130); cbiF (HVO_B0060): Cobalt-precorrin-4 C11-methyltransferase (EC 2.1.1.133); cbiG (HVO_B0059): Cobalamin biosynthesis protein CbiG; cbiH (HVO_B0058): Cobalt-precorrin-3b C17-methyltransferase; cbiH (HVO_B0057): Cobalt-precorrin-3b C17-methyltransferase; VNG1558H (HVO_B0056): conserved cobalamin operon protein; VNG1559H (HVO_B0055): conserved cobalamin operon protein; cbiK (HVO_B0054): Sirohydrochlorin cobaltochelatase (EC 4.99.1.3) / Putative 2Fe-2S ferredoxin CbiW involved in B12 biosynthesis; VNG1562H (HVO_B0053): conserved cobalamin operon protein.
- cbtA-cbiX_2. Site: TTTACAACTGTGCTTGGTTT at -227 (score 5). Genes: cbtA (HVO_B0064): Predicted cobalt transporter CbtA; cbiX_2 (HVO_B0065): conserved cobalamin cluster protein CbiX 2 (probable ferredoxin-like iron-sulfur protein).
- cbtB. Sites: AAAACAATTGTGCTTGTTGT at -142 (score 5.4); AACACAATCTCGCTTGTTCT at -66 (score 5.1); TTTACAACTGTGCTTGGTTT at -39 (score 5). Genes: cbtB (HVO_B0063): Cobalt transporter subunit CbtB, putative.
